L-arabinan degradation (MetaCyc pathway; reactions matched in BKMS-react)

1. 1,5-alpha-L-arabinan + H2O = L-arabinan oligomers
   enzyme: arabinan endo-1,5-alpha-L-arabinanase (EC 3.2.1.99) [Bacillus subtilis subsp. subtilis str. 168 abnA, abn2]; no enzyme assigned
   note: This unbalanced reaction is used for a display in a Glycan Builder-based pathway.; natural substrates
   ids: MetaCyc 3.2.1.99-RXN,RXN-14891; BRENDA BS115912
2. arabinan + H2O = alpha-L-arabinofuranose
   enzyme: arabinan endo-1,5-alpha-L-arabinanase (EC 3.2.1.99) [Bacillus subtilis subsp. subtilis str. 168 abnA, abn2]; no enzyme assigned; non-reducing end alpha-L-arabinofuranosidase (EC 3.2.1.55) [Arabidopsis thaliana ASD1, ASD2, BXL1, BXL3; Bacillus subtilis subsp. subtilis str. 168 abfA, abf2, xynD]
   note: This unbalanced reaction is used for a display in a Glycan Builder-based pathway.; natural substrates
   ids: MetaCyc RXN-14892; BRENDA BS372334,BS372414,BS403202,BS416868
Gene names in square brackets are Swiss-Prot proteins with that EC number.